Curated chemical-gene interactions, Comparative Toxicogenomics Database (part 19 of 21)
Organism: Rattus norvegicus

- Cholecalciferol inhibits the reaction [[the compound results in increased abundance of Cadmium] which results in increased negative regulation of catalase activity], in Kidney (PMID 37244046)
- hesperetin inhibits the reaction [the compound results in increased negative regulation of catalase activity], in Brain (PMID 27803291)
- the compound results in increased negative regulation of cell population proliferation, in Insulin-Secreting Cells, Cell Line, Tumor (PMID 31348969)
- DDIT3 protein promotes the reaction [the compound results in increased negative regulation of cell population proliferation], in Insulin-Secreting Cells, Cell Line, Tumor (PMID 31348969)
- [the compound results in increased abundance of Cadmium] which results in increased negative regulation of cell size, in Adipose Tissue, White, Adipocytes (PMID 38712533)
- [the compound results in increased abundance of Cadmium] which results in increased negative regulation of cell size, in Hepatocytes (PMID 38712533)
- the compound results in increased negative regulation of cytochrome-c oxidase activity, in Brain, Mitochondria (PMID 27803291)
- hesperetin inhibits the reaction [the compound results in increased negative regulation of cytochrome-c oxidase activity], in Brain, Mitochondria (PMID 27803291)
- the compound results in increased negative regulation of eating behavior (PMID 32738273)
- [the compound results in increased negative regulation of establishment of Sertoli cell barrier] which results in increased positive regulation of macrophage migration, in Blood-Testis Barrier, Macrophages (PMID 38565259)
- the compound results in increased negative regulation of fat cell proliferation, in Genitalia, Male, Epididymis, Adipose Tissue (PMID 39701214)
- 3,3',4,5'-tetrahydroxystilbene inhibits the reaction [the compound results in increased negative regulation of follicle-stimulating hormone secretion], in Blood, Serum (PMID 31496657)
- the compound results in increased negative regulation of follicle-stimulating hormone secretion, in Blood, Serum (PMID 31496657)
- the compound results in increased negative regulation of glucose import, in Genitalia, Male, Epididymis, Adipose Tissue (PMID 39701214)
- acetovanillone inhibits the reaction [the compound results in increased negative regulation of glutathione biosynthetic process], in Heart (PMID 37002251)
- acetovanillone promotes the reaction [Carvedilol inhibits the reaction [the compound results in increased negative regulation of glutathione biosynthetic process]], in Heart (PMID 37002251)
- brusatol inhibits the reaction [zingerone inhibits the reaction [[the compound results in increased abundance of Cadmium] which results in increased negative regulation of glutathione biosynthetic process]], in Brain, Hippocampus (PMID 38595292)
- [the compound results in increased abundance of Cadmium] which results in increased negative regulation of glutathione biosynthetic process, in Brain, Hippocampus (PMID 38595292)
- the compound results in increased negative regulation of glutathione biosynthetic process, in Heart (PMID 37002251)
- Carvedilol inhibits the reaction [the compound results in increased negative regulation of glutathione biosynthetic process], in Heart (PMID 37002251)
- Carvedilol promotes the reaction [acetovanillone inhibits the reaction [the compound results in increased negative regulation of glutathione biosynthetic process]], in Heart (PMID 37002251)
- zingerone inhibits the reaction [[the compound results in increased abundance of Cadmium] which results in increased negative regulation of glutathione biosynthetic process], in Brain, Hippocampus (PMID 38595292)
- 3,3',4,5'-tetrahydroxystilbene inhibits the reaction [the compound results in increased negative regulation of glutathione peroxidase activity], in Testis (PMID 31496657)
- [the compound results in increased abundance of Cadmium] which results in increased negative regulation of glutathione peroxidase activity, in Kidney (PMID 37244046)
- the compound results in increased negative regulation of glutathione peroxidase activity, in Testis (PMID 31496657)
- the compound results in increased negative regulation of glutathione peroxidase activity, in Brain (PMID 27803291)
- Calcium Carbonate inhibits the reaction [[the compound results in increased abundance of Cadmium] which results in increased negative regulation of glutathione peroxidase activity], in Kidney (PMID 37244046)
- Cholecalciferol inhibits the reaction [[the compound results in increased abundance of Cadmium] which results in increased negative regulation of glutathione peroxidase activity], in Kidney (PMID 37244046)
- hesperetin inhibits the reaction [the compound results in increased negative regulation of glutathione peroxidase activity], in Brain (PMID 27803291)
- 1,2-bis(2-aminophenoxy)ethane N,N,N',N'-tetraacetic acid acetoxymethyl ester inhibits the reaction [the compound results in increased negative regulation of insulin secretion involved in cellular response to glucose stimulus], in Insulin-Secreting Cells, Cell Line, Tumor (PMID 31348969)
- the compound results in increased negative regulation of insulin secretion involved in cellular response to glucose stimulus, in Insulin-Secreting Cells, Cell Line, Tumor (PMID 31348969)
- DDIT3 protein promotes the reaction [the compound results in increased negative regulation of insulin secretion involved in cellular response to glucose stimulus], in Insulin-Secreting Cells, Cell Line, Tumor (PMID 31348969)
- the compound results in increased negative regulation of locomotion involved in locomotory behavior, in Cerebellum (PMID 30506660)
- Ascorbic Acid inhibits the reaction [the compound results in increased negative regulation of low-density lipoprotein particle clearance], in Blood, Serum (PMID 38284084)
- the compound results in increased negative regulation of low-density lipoprotein particle clearance, in Blood, Serum (PMID 38284084)
- Metformin inhibits the reaction [the compound results in increased negative regulation of low-density lipoprotein particle clearance], in Blood, Serum (PMID 38284084)
- taxifolin inhibits the reaction [the compound results in increased negative regulation of low-density lipoprotein particle clearance], in Blood, Serum (PMID 38284084)
- 3,3',4,5'-tetrahydroxystilbene inhibits the reaction [the compound results in increased negative regulation of luteinizing hormone secretion], in Blood, Serum (PMID 31496657)
- the compound results in increased negative regulation of luteinizing hormone secretion, in Blood, Serum (PMID 31496657)
- [the compound results in increased negative regulation of luteinizing hormone secretion] which results in decreased abundance of Luteinizing Hormone, in Testis (PMID 37972751)
- the compound results in increased negative regulation of mitochondrial membrane potential, in Ovarian Follicle, Granulosa Cells (PMID 35525383)
- the compound results in increased negative regulation of mitotic cell cycle, in Brain, Cell Line, Tumor (PMID 9822662)
- the compound results in increased negative regulation of multicellular organism growth, in Body Regions (PMID 32738273, 33338565)
- the compound results in increased negative regulation of ossification, in Bone Marrow, Mesenchymal Stem Cells (PMID 30917596)
- [the compound results in increased abundance of Cadmium] which results in increased negative regulation of potassium:proton exchanging ATPase activity, in Testis, Epididymis (PMID 33604374)
- Vitamin E inhibits the reaction [[the compound results in increased abundance of Cadmium] which results in increased negative regulation of potassium:proton exchanging ATPase activity], in Testis, Epididymis (PMID 33604374)
- 3,3',4,5'-tetrahydroxystilbene inhibits the reaction [the compound results in increased negative regulation of steroid biosynthetic process], in Blood, Serum (PMID 31496657)
- the compound results in increased negative regulation of steroid biosynthetic process, in Blood, Serum (PMID 31496657)
- the compound results in increased negative regulation of succinate dehydrogenase activity, in Brain, Mitochondria (PMID 27803291)
- hesperetin inhibits the reaction [the compound results in increased negative regulation of succinate dehydrogenase activity], in Brain, Mitochondria (PMID 27803291)
- 3,3',4,5'-tetrahydroxystilbene inhibits the reaction [the compound results in increased negative regulation of superoxide dismutase activity], in Testis (PMID 31496657)
- acetovanillone inhibits the reaction [the compound results in increased negative regulation of superoxide dismutase activity], in Heart (PMID 37002251)
- brusatol inhibits the reaction [zingerone inhibits the reaction [[the compound results in increased abundance of Cadmium] which results in increased negative regulation of superoxide dismutase activity]], in Brain, Hippocampus (PMID 38595292)
- [the compound results in increased abundance of Cadmium] which results in increased negative regulation of superoxide dismutase activity, in Brain, Hippocampus (PMID 38595292)
- the compound results in increased negative regulation of superoxide dismutase activity, in Testis (PMID 31496657)
- the compound results in increased negative regulation of superoxide dismutase activity, in Heart (PMID 37002251)
- the compound results in increased negative regulation of superoxide dismutase activity, in Brain (PMID 27803291)
- Carvedilol inhibits the reaction [the compound results in increased negative regulation of superoxide dismutase activity], in Heart (PMID 37002251)
- hesperetin inhibits the reaction [the compound results in increased negative regulation of superoxide dismutase activity], in Brain (PMID 27803291)
- zingerone inhibits the reaction [[the compound results in increased abundance of Cadmium] which results in increased negative regulation of superoxide dismutase activity], in Brain, Hippocampus (PMID 38595292)
- [the compound results in increased negative regulation of testosterone biosynthetic process] which results in decreased abundance of Testosterone, in Testis (PMID 37972751)
- 3,3',4,5'-tetrahydroxystilbene inhibits the reaction [the compound results in increased negative regulation of testosterone secretion], in Blood, Serum (PMID 31496657)
- the compound results in increased negative regulation of testosterone secretion, in Serum (PMID 29214744)
- the compound results in increased negative regulation of testosterone secretion, in Blood, Serum (PMID 31496657, 32497820)
- acetovanillone inhibits the reaction [the compound results in decreased neutrophil homeostasis], in Blood (PMID 37002251)
- the compound results in decreased neutrophil homeostasis, in Blood (PMID 37002251)
- Carvedilol inhibits the reaction [the compound results in decreased neutrophil homeostasis], in Blood (PMID 37002251)
- Carvedilol promotes the reaction [acetovanillone inhibits the reaction [the compound results in decreased neutrophil homeostasis]], in Blood (PMID 37002251)
- the compound results in increased nitric oxide biosynthetic process, in Kidney (PMID 23750309, 25265456)
- the compound results in increased nitric oxide biosynthetic process, in Spleen, Cells, Cultured (PMID 25446329)
- the compound results in increased nitric oxide biosynthetic process, in Liver (PMID 25265456)
- Plant Extracts inhibits the reaction [the compound results in increased nitric oxide biosynthetic process], in Kidney (PMID 25265456)
- Plant Extracts inhibits the reaction [the compound results in increased nitric oxide biosynthetic process], in Liver (PMID 25265456)
- Telmisartan inhibits the reaction [the compound results in increased nitric oxide biosynthetic process], in Kidney (PMID 23750309)
- the compound affects the reaction [COL2A1 protein results in increased nitric oxide metabolic process], in Knee (PMID 26070417)
- [the compound results in increased abundance of Cadmium] which affects nitric oxide metabolic process, in Liver (PMID 31639282)
- [the compound results in increased abundance of Cadmium] which affects nitric oxide metabolic process, in Kidney (PMID 31639282)
- [the compound results in increased abundance of Cadmium] which affects nitric oxide metabolic process, in Plasma (PMID 26089033)
- [[the compound results in increased abundance of Cadmium] which affects nitric oxide metabolic process] which results in increased abundance of Nitric Oxide, in Liver (PMID 31639282)
- [[the compound results in increased abundance of Cadmium] which affects nitric oxide metabolic process] which results in increased abundance of Nitric Oxide, in Kidney (PMID 31639282)
- [[the compound results in increased abundance of Cadmium] which affects nitric oxide metabolic process] which results in increased abundance of Nitric Oxide, in Plasma (PMID 26089033)
- Fatty Acids, Omega-3 inhibits the reaction [[[[nickel chloride results in increased abundance of Nickel] co-treated with [the compound results in increased abundance of Cadmium]] affects nitric oxide metabolic process] which results in increased abundance of Nitric Oxide], in Liver (PMID 31639282)
- Fatty Acids, Omega-3 inhibits the reaction [[[[nickel chloride results in increased abundance of Nickel] co-treated with [the compound results in increased abundance of Cadmium]] affects nitric oxide metabolic process] which results in increased abundance of Nitric Oxide], in Kidney (PMID 31639282)
- Grape Seed Proanthocyanidins inhibits the reaction [[[the compound results in increased abundance of Cadmium] which affects nitric oxide metabolic process] which results in increased abundance of Nitric Oxide], in Plasma (PMID 26089033)
- [[nickel chloride results in increased abundance of Nickel] co-treated with [the compound results in increased abundance of Cadmium]] affects nitric oxide metabolic process, in Liver (PMID 31639282)
- [[nickel chloride results in increased abundance of Nickel] co-treated with [the compound results in increased abundance of Cadmium]] affects nitric oxide metabolic process, in Kidney (PMID 31639282)
- [[[nickel chloride results in increased abundance of Nickel] co-treated with [the compound results in increased abundance of Cadmium]] affects nitric oxide metabolic process] which results in increased abundance of Nitric Oxide, in Liver (PMID 31639282)
- [[[nickel chloride results in increased abundance of Nickel] co-treated with [the compound results in increased abundance of Cadmium]] affects nitric oxide metabolic process] which results in increased abundance of Nitric Oxide, in Kidney (PMID 31639282)
- the compound results in decreased oocyte growth, in Ovary (PMID 28801138)
- KITLG protein inhibits the reaction [the compound results in decreased oocyte growth], in Ovary (PMID 28801138)
- [the compound results in increased abundance of Cadmium] which results in increased ovarian follicle atresia, in Ovary (PMID 33280922)
- [the compound results in increased abundance of Cadmium] which affects ovulation cycle process, in Vagina (PMID 33280922)
- the compound results in decreased peptidase activity, in Brain, Cerebrum (PMID 27803291)
- hesperetin inhibits the reaction [the compound results in decreased peptidase activity], in Brain, Cerebrum (PMID 27803291)
- acetovanillone inhibits the reaction [the compound results in increased peroxidase activity], in Heart (PMID 37002251)
- acetovanillone promotes the reaction [Carvedilol inhibits the reaction [the compound results in increased peroxidase activity]], in Heart (PMID 37002251)
- the compound results in increased peroxidase activity, in Heart (PMID 37002251)
- Carvedilol inhibits the reaction [the compound results in increased peroxidase activity], in Heart (PMID 37002251)
- Carvedilol promotes the reaction [acetovanillone inhibits the reaction [the compound results in increased peroxidase activity]], in Heart (PMID 37002251)
- Ascorbic Acid inhibits the reaction [the compound results in decreased phosphofructokinase activity], in Blood, Serum (PMID 38284084)
- the compound results in decreased phosphofructokinase activity, in Blood, Serum (PMID 38284084)
- Metformin inhibits the reaction [the compound results in decreased phosphofructokinase activity], in Blood, Serum (PMID 38284084)
- taxifolin inhibits the reaction [the compound results in decreased phosphofructokinase activity], in Blood, Serum (PMID 38284084)
- [the compound results in increased abundance of Cadmium] which affects placenta blood vessel development, in Placenta, Capillaries (PMID 35384129)
- [Sodium Selenite results in increased abundance of Selenium] inhibits the reaction [[the compound results in increased abundance of Cadmium] which affects placenta blood vessel development], in Placenta, Capillaries (PMID 35384129)
- [sodium arsenite co-treated with the compound co-treated with lead acetate] results in increased positive regulation of apoptotic DNA fragmentation, in Astrocytes, Cell Line, Tumor (PMID 26396915)
- 1,2-bis(2-aminophenoxy)ethane N,N,N',N'-tetraacetic acid acetoxymethyl ester inhibits the reaction [the compound results in increased positive regulation of apoptotic process], in Insulin-Secreting Cells, Cell Line, Tumor (PMID 31348969)
- BCL2 protein promotes the reaction [MIR370 mRNA promotes the reaction [the compound results in increased positive regulation of apoptotic process]], in Intestines, Epithelial Cells (PMID 34662668)
- [the compound results in increased abundance of Cadmium] which results in increased positive regulation of apoptotic process, in Kidney (PMID 37244046)
- the compound results in increased positive regulation of apoptotic process, in Insulin-Secreting Cells, Cell Line, Tumor (PMID 31348969)
- the compound results in increased positive regulation of apoptotic process, in Intestines, Epithelial Cells (PMID 34662668)
- the compound results in increased positive regulation of apoptotic process, in Testis (PMID 37972751)
- the compound results in increased positive regulation of apoptotic process, in Testis, Spermatocytes (PMID 38565259)
- the compound results in increased positive regulation of apoptotic process, in Kidney (PMID 38071864)
- the compound results in increased positive regulation of apoptotic process, in Brain (PMID 31650140)
- Cholecalciferol inhibits the reaction [[the compound results in increased abundance of Cadmium] which results in increased positive regulation of apoptotic process], in Kidney (PMID 37244046)
- MIR370 mRNA promotes the reaction [the compound results in increased positive regulation of apoptotic process], in Intestines, Epithelial Cells (PMID 34662668)
- Quercetin inhibits the reaction [the compound results in increased positive regulation of apoptotic process], in Kidney (PMID 38071864)
- [Sirolimus results in increased activity of PPP2CA protein] inhibits the reaction [the compound results in increased positive regulation of apoptotic process], in PC12 Cells (PMID 26046303)
- [sodium arsenite co-treated with lead acetate co-treated with the compound] results in increased positive regulation of apoptotic process, in Cerebral Cortex (PMID 23680456)
- [sodium arsenite co-treated with lead acetate co-treated with the compound] results in increased positive regulation of apoptotic process, in Optic Nerve (PMID 23680456)
- [sodium arsenite co-treated with lead acetate co-treated with the compound] results in increased positive regulation of apoptotic process, in Retina (PMID 23680456)
- Trehalose inhibits the reaction [the compound results in increased positive regulation of apoptotic process], in Brain (PMID 31650140)
- [the compound results in increased abundance of Cadmium] which results in increased positive regulation of bone resorption, in Bone and Bones, Osteoclasts (PMID 35772369)
- the compound results in decreased positive regulation of catalase activity, in Prostate (PMID 28992620)
- Qing Ye Dan inhibits the reaction [the compound results in decreased positive regulation of catalase activity], in Prostate (PMID 28992620)
- ACHE mRNA promotes the reaction [the compound results in increased positive regulation of cell death], in Basal Forebrain, Neurons, Cells, Cultured (PMID 27377441)
- the compound results in increased positive regulation of cell death, in Testis (PMID 25981801)
- the compound results in increased positive regulation of cell death, in Basal Forebrain, Neurons, Cells, Cultured (PMID 27377441)
- CHRM1 mRNA inhibits the reaction [the compound results in increased positive regulation of cell death], in Basal Forebrain, Neurons, Cells, Cultured (PMID 27377441)
- CAT inhibits the reaction [[sodium arsenite co-treated with the compound co-treated with lead acetate] results in increased positive regulation of cell migration], in Liver, Epithelial Cells, Cell Line (PMID 39722890)
- GCLC inhibits the reaction [[sodium arsenite co-treated with the compound co-treated with lead acetate] results in increased positive regulation of cell migration], in Liver, Epithelial Cells, Cell Line (PMID 39722890)
- [sodium arsenite co-treated with the compound co-treated with lead acetate] results in increased positive regulation of cytokine production involved in inflammatory response, in Astrocytes, Cell Line, Tumor (PMID 26396915)
- the compound results in increased positive regulation of cytolysis, in Intestines, Epithelial Cells (PMID 34662668)
- 1,2-bis(2-aminophenoxy)ethane N,N,N',N'-tetraacetic acid acetoxymethyl ester inhibits the reaction [the compound results in increased positive regulation of cytosolic calcium ion concentration], in Insulin-Secreting Cells, Cell Line, Tumor (PMID 31348969)
- the compound results in increased positive regulation of cytosolic calcium ion concentration, in Insulin-Secreting Cells, Cell Line, Tumor (PMID 31348969)
- the compound results in increased positive regulation of epithelial to mesenchymal transition, in Prostate (PMID 28992620)
- Qing Ye Dan inhibits the reaction [the compound results in increased positive regulation of epithelial to mesenchymal transition], in Prostate (PMID 28992620)
- the compound affects positive regulation of ERK1 and ERK2 cascade, in Brain, Astrocytes, Cell Line, Tumor (PMID 23876460)
- [sodium arsenite co-treated with lead acetate co-treated with the compound] results in increased positive regulation of ERK1 and ERK2 cascade, in Brain, Astrocytes (PMID 24481447)
- [[sodium arsenite co-treated with lead acetate co-treated with the compound] results in increased positive regulation of ERK1 and ERK2 cascade] which results in increased phosphorylation of CDK5 protein, in Brain, Astrocytes (PMID 24481447)
- the compound results in increased positive regulation of fatty acid biosynthetic process, in Genitalia, Male, Epididymis, Adipose Tissue (PMID 39701214)
- Ascorbic Acid inhibits the reaction [the compound results in increased positive regulation of gluconeogenesis], in Blood, Serum (PMID 38284084)
- the compound results in increased positive regulation of gluconeogenesis, in Blood, Serum (PMID 38284084)
- Metformin inhibits the reaction [the compound results in increased positive regulation of gluconeogenesis], in Blood, Serum (PMID 38284084)
- taxifolin inhibits the reaction [the compound results in increased positive regulation of gluconeogenesis], in Blood, Serum (PMID 38284084)
- the compound results in decreased positive regulation of glutathione peroxidase activity, in Prostate (PMID 28992620)
- Qing Ye Dan inhibits the reaction [the compound results in decreased positive regulation of glutathione peroxidase activity], in Prostate (PMID 28992620)
- Ascorbic Acid inhibits the reaction [the compound results in increased positive regulation of high-density lipoprotein particle clearance], in Blood, Serum (PMID 38284084)
- the compound results in increased positive regulation of high-density lipoprotein particle clearance, in Blood, Serum (PMID 38284084)
- Metformin inhibits the reaction [the compound results in increased positive regulation of high-density lipoprotein particle clearance], in Blood, Serum (PMID 38284084)
- taxifolin inhibits the reaction [the compound results in increased positive regulation of high-density lipoprotein particle clearance], in Blood, Serum (PMID 38284084)
- [the compound results in increased abundance of Cadmium] which results in increased positive regulation of hydrogen peroxide biosynthetic process, in Kidney (PMID 37244046)
- Cholecalciferol inhibits the reaction [[the compound results in increased abundance of Cadmium] which results in increased positive regulation of hydrogen peroxide biosynthetic process], in Kidney (PMID 37244046)
- acetovanillone inhibits the reaction [the compound results in increased positive regulation of inflammatory response], in Heart (PMID 37002251)
- acetovanillone promotes the reaction [Carvedilol inhibits the reaction [the compound results in increased positive regulation of inflammatory response]], in Heart (PMID 37002251)
- the compound results in increased positive regulation of inflammatory response, in Testis (PMID 37967787)
- the compound results in increased positive regulation of inflammatory response, in Heart (PMID 37002251)
- the compound results in increased positive regulation of inflammatory response, in Prostate (PMID 28992620)
- Carvedilol inhibits the reaction [the compound results in increased positive regulation of inflammatory response], in Heart (PMID 37002251)
- Carvedilol promotes the reaction [acetovanillone inhibits the reaction [the compound results in increased positive regulation of inflammatory response]], in Heart (PMID 37002251)
- Qing Ye Dan inhibits the reaction [the compound results in increased positive regulation of inflammatory response], in Prostate (PMID 28992620)
- Ascorbic Acid inhibits the reaction [the compound results in increased positive regulation of insulin secretion], in Blood, Serum (PMID 38284084)
- the compound results in increased positive regulation of insulin secretion, in Blood, Serum (PMID 38284084)
- Metformin inhibits the reaction [the compound results in increased positive regulation of insulin secretion], in Blood, Serum (PMID 38284084)
- taxifolin inhibits the reaction [the compound results in increased positive regulation of insulin secretion], in Blood, Serum (PMID 38284084)
- the compound affects positive regulation of JNK cascade, in Brain, Astrocytes, Cell Line, Tumor (PMID 23876460)
- [sodium arsenite co-treated with lead acetate co-treated with the compound] results in increased positive regulation of JNK cascade, in Brain, Astrocytes (PMID 24481447)
- [[sodium arsenite co-treated with lead acetate co-treated with the compound] results in increased positive regulation of JNK cascade] which results in increased phosphorylation of CDK5 protein, in Brain, Astrocytes (PMID 24481447)
- [the compound results in increased positive regulation of luteinizing hormone secretion] which results in increased abundance of Luteinizing Hormone, in Testis (PMID 37967787)
- [Sodium Selenite co-treated with coenzyme Q10] inhibits the reaction [[the compound results in increased positive regulation of luteinizing hormone secretion] which results in increased abundance of Luteinizing Hormone], in Testis (PMID 37967787)
- [the compound results in increased abundance of Cadmium] which results in increased positive regulation of microglial cell migration, in Brain, Hippocampus, Dentate Gyrus (PMID 38595292)
- the compound results in decreased positive regulation of mitochondrial membrane potential, in Testis (PMID 25981801)
- acetovanillone inhibits the reaction [the compound results in increased positive regulation of muscle cell apoptotic process], in Heart (PMID 37002251)
- acetovanillone promotes the reaction [Carvedilol inhibits the reaction [the compound results in increased positive regulation of muscle cell apoptotic process]], in Heart (PMID 37002251)
- the compound results in increased positive regulation of muscle cell apoptotic process, in Heart (PMID 37002251)
- Carvedilol inhibits the reaction [the compound results in increased positive regulation of muscle cell apoptotic process], in Heart (PMID 37002251)
- Carvedilol promotes the reaction [acetovanillone inhibits the reaction [the compound results in increased positive regulation of muscle cell apoptotic process]], in Heart (PMID 37002251)
- acetovanillone inhibits the reaction [the compound results in increased positive regulation of necroptotic process], in Heart (PMID 37002251)
- acetovanillone promotes the reaction [Carvedilol inhibits the reaction [the compound results in increased positive regulation of necroptotic process]], in Heart (PMID 37002251)
- the compound results in increased positive regulation of necroptotic process, in Heart (PMID 37002251)
- Carvedilol inhibits the reaction [the compound results in increased positive regulation of necroptotic process], in Heart (PMID 37002251)
- Carvedilol promotes the reaction [acetovanillone inhibits the reaction [the compound results in increased positive regulation of necroptotic process]], in Heart (PMID 37002251)
- [the compound results in increased abundance of Cadmium] which results in increased positive regulation of necrotic cell death, in Testis, Seminiferous Tubules, Spermatogonia (PMID 33604374)
- Vitamin E inhibits the reaction [[the compound results in increased abundance of Cadmium] which results in increased positive regulation of necrotic cell death], in Testis, Seminiferous Tubules, Spermatogonia (PMID 33604374)
- [sodium arsenite co-treated with lead acetate co-treated with the compound] results in decreased positive regulation of neural retina development, in Retinal Ganglion Cells (PMID 23680456)
- brusatol inhibits the reaction [zingerone inhibits the reaction [[the compound results in increased abundance of Cadmium] which results in increased positive regulation of neuroinflammatory response]], in Brain, Hippocampus (PMID 38595292)

Compound: Cadmium Chloride (MeSH D019256)
